Causal activity model. Organism: Mus musculus.

1. voltage-gated potassium channel activity involved in ventricular cardiac muscle cell action potential repolarization, enabled by Scn2b [mutant phenotype: PMID 27932425]
   occurs in: T-tubule [PMID 27932425]
   is causally upstream of or within, positive effect (+) step 2 (cardiac conduction) [mutant phenotype: PMID 27932425]

2. cardiac conduction
   occurs in: right ventricle outflow part [PMID 27932425]

3. voltage-gated sodium channel activity involved in cardiac muscle cell action potential, enabled by Scn2b [mutant phenotype: PMID 27932425]
   occurs in: ventricle cardiac muscle [PMID 27932425]

4. activity of Scn2b [mutant phenotype: PMID 27932425]
   is causally upstream of or within, positive effect (+) step 5 (cardiac conduction) [mutant phenotype: PMID 27932425]

5. cardiac conduction
   occurs in: right ventricle outflow part [PMID 27932425]

6. voltage-gated potassium channel activity involved in ventricular cardiac muscle cell action potential repolarization, enabled by Scn2b [mutant phenotype: PMID 27932425]
   occurs in: right ventricle outflow part [PMID 27932425]
Other statements:
- Scn2b (located in T-tubule (part of cardiac myocyte (part of cardiac ventricle))) [direct assay: PMID 27932425]

Gene products: Scn2b

Model: Scn2b Pubmed: 27932425 Cailey